The Intestinalin (P30) Peptide derived from LysC of Clostridium intestinale (Intestinalin) Family (TC 1.D.194)

Transporter Classification Database family. Class 1: Channels/Pores; subclass 1.D: Non-Ribosomally Synthesized Channels. 4 transport systems.

1.D.194.1.1  Intestinalin (P30), a 30 aa peptide derived from the first 30 aas of LysC, derived from Clostridium intestinale strain URNW. The GenBank accession # given with this entry corresponds to the entire LysC protein as the 30 aa peptide does not yet have an accession #. The protein is predicted by the WHAT program to have an N-terminal TMS although this region does not show strong hydrophobicity. It forms large pores due to oligomerization of the 30 aa peptide.
  Example: Intestinalin of Clostridium intestinale
  Substrates: ion
  Protein: U2NM08 - N-acetylmuramoyl-L-alanine amidase - Clostridium intestinale URNW - 1 TMS

1.D.194.1.2  Peptidoglycan recognition protein family protein of 150 aa
  Example: PG recognition protein of Bacillus cereus group
  Protein: WP_000404194.1 - MULTISPECIES: peptidoglycan recognition protein family protein - Bacillus cereus group

1.D.194.1.3  N-acetylmuramoyl-L-alanine amidase of 204 aas and 1 N-terminal TM
  Example: Amidase of Armatimonadetes bacterium
  Protein: MCK4323145.1 - MAG: N-acetylmuramoyl-L-alanine amidase - Armatimonadetes bacterium - 1 TMS

1.D.194.1.4  Peptidoglycan recognition protein 5
  Example: PRP5 of Micropterus dolomieu
  Protein: XP_045930465.1 - peptidoglycan recognition protein 5 - Micropterus dolomieu